Pathway: lipoprotein biosynthesis (N-acyl transfer)
Organism: Prochlorococcus marinus subsp. pastoris (strain CCMP1986 / NIES-2087 / MED4)

Class: Protein modification

Member: Apolipoprotein N-acyltransferase, gene lnt (PMM1292), UniProt Q7V0G7, EC 2.3.1.269
  N-terminal S-1,2-diacyl-sn-glyceryl-L-cysteinyl-[lipoprotein] + a glycerophospholipid = N-acyl-S-1,2-diacyl-sn-glyceryl-L-cysteinyl-[lipoprotein] + a 2-acyl-sn-glycero-3-phospholipid + H(+) [RHEA:48228]
  Location: Cell inner membrane; Multi-pass membrane protein
  Function: Catalyzes the phospholipid dependent N-acylation of the N-terminal cysteine of apolipoprotein, the last step in lipoprotein maturation.
  Evidence for the pathway: by sequence model
